MNXR133659: (S)-2-hydroxy-acid oxidase

Reaction: Unknown + H2O2 = 3-chlorolactic acid + O2
Not balanced or not checked.
Compounds:
- Unknown (MNXM1104963; sabiorkM:7)
- H2O2 (MNXM732620; chebi:16240), H2O2, charge 0, SMILES [H]OO[H]
- 3-chlorolactic acid (MNXM150872; chebi:77855), C3H5ClO3, charge 0, SMILES O=C(O)C(O)CCl
- O2 (MNXM735438; chebi:15379), O2, charge 0, SMILES O=O
EC numbers: 1.1.3.15 ((S)-2-hydroxy-acid oxidase)

The same reaction in each source database:
- SABIO-RK 8055: O2 + 3-Chlorolactate = Unknown + H2O2
